Kinetic measurements of one enzymatic reaction
Gibberella fujikuroi: polygalacturonase (EC 3.2.1.15), PGA (Q07181). Source: Study of the mode of action of endopolygalacturonase from Fusarium moniliforme (PMID 11410340).
  - forward direction; rate law Michaelis-Menten; recombinant; pH 4, 30 °C; concentration((1,4-alpha-D-Galacturonosyl)n) 0.01 to 5 mg/ml, Km((1,4-alpha-D-Galacturonosyl)n) 0.16 mg/ml, kcat 104 s^-1, specific enz. activity 2.5e-06 katal l^-1, Vmax 0.00208 katal g^-1

Reaction: H2O + (1,4-alpha-D-Galacturonosyl)n <-> D-Galacturonate + (1,4-alpha-D-Galacturonosyl)n-1 (SABIO-RK)